EC 3.1.3.8: 3-phytase (BRENDA) (part 16 of 16)
Reaction: myo-inositol hexakisphosphate + H2O = 1D-myo-inositol 1,2,4,5,6-pentakisphosphate + phosphate

Higgins, N.F.; Crittenden, P.D. Phytase activity in lichens (2015), New Phytol., 208, 544-554 .
Organisms: Bryoria fuscescens, Pseudevernia furfuracea, Cladonia portentosa, Evernia prunastri, Hypogymnia physodes, Parmelia saxatilis, Platismatia glauca, Ramalina farinacea, Usnea subfloridana, Lobaria pulmonaria, Peltigera membranacea, Ramalina calicaris, Ramalina fraxinea
Protein: collected from The Halsary, Caithness, UK [Bryoria fuscescens, Pseudevernia furfuracea]; collected from Migneit, Gwynedd, UK [Cladonia portentosa]; collected from the Derwent Valley, Derbyshire, UK, and from other sites subject to different rates of wet inorganic N (NO3- + NH4+) deposition, overview [Evernia prunastri]; collected from Derwent Valley, Derbyshire, UK [Hypogymnia physodes, Parmelia saxatilis, Platismatia glauca, Ramalina farinacea, Usnea subfloridana]; A0A2L2NKH0 (Nostoc sp. is the Lobaria pulmonaria (5183) cyanobiont; collected from Lairg, Sutherland, UK) [Lobaria pulmonaria]; A0A2L2ND21 (Nostoc sp. is the Peltigera membranacea cyanobiont N6; collected from Beddgelert, Gwynedd, UK) [Peltigera membranacea]; collected from Lairg, Sutherland, UK [Ramalina calicaris]; collected from Kildonan, Sutherland, UK [Ramalina fraxinea]
Natural substrates and products: myo-inositol hexakisphosphate + H2O -> 1D-myo-inositol 1,2,4,5,6-pentakisphosphate + phosphate [Evernia prunastri, Lobaria pulmonaria, Peltigera membranacea, Ramalina fraxinea, Bryoria fuscescens, Pseudevernia furfuracea, Ramalina calicaris, Cladonia portentosa, Hypogymnia physodes, Parmelia saxatilis, Platismatia glauca, Ramalina farinacea, Usnea subfloridana]
Substrates and products: the enzyme also performs unspecific phosphomonoesterase (PME) activity with substrate 4-nitrophenyl phosphate. Phytase and PME activities in Evernia prunastri strongly co-vary among sites of sample collection with contrasting N deposition [Evernia prunastri]
KM: 3 mM for myo-inositol hexakisphosphate (pH 2.5, 15°C) [Evernia prunastri]
Specific activity: 0.00000017 µmol/min/mg (about, crude enzyme, pH 2.5, 15°C) [Cladonia portentosa]; 0.0000083 µmol/min/mg (about, crude enzyme, pH 3.2, 15°C) [Ramalina fraxinea]; 0.0000083 µmol/min/mg (crude enzyme, pH 4.3, 15°C) [Peltigera membranacea]; 0.0000167 µmol/min/mg (about, crude enzyme, pH 3.2, 15°C) [Hypogymnia physodes]; 0.0000167 µmol/min/mg (about, crude enzyme, pH 3.4, 15°C) [Parmelia saxatilis]; 0.0000167 µmol/min/mg (crude enzyme, pH 4.8, 15°C) [Lobaria pulmonaria]; 0.00002 µmol/min/mg (about, crude enzyme, pH 4.8, 15°C) [Ramalina farinacea]; 0.000025 µmol/min/mg (crude enzyme, pH 3.2, 15°C) [Ramalina calicaris]; 0.0000275 µmol/min/mg (about, crude enzyme, pH 3.0, 15°C) [Platismatia glauca]; 0.000133 µmol/min/mg (crude enzyme, pH 2.5, 15°C) [Pseudevernia furfuracea]; 0.000133 µmol/min/mg (crude enzyme, pH 3.2, 15°C) [Usnea subfloridana]; 0.00015 µmol/min/mg (crude enzyme, pH 2.5, 15°C) [Evernia prunastri]; 0.000183 µmol/min/mg (crude enzyme, pH 2.5, 15°C) [Bryoria fuscescens]
Function: physiological function (the phytase is a component of the suite of surface-bound lichen enzymes that hydrolyse simple organic forms of phosphorus (P) and nitrogen (N) deposited onto the thallus surface) [Evernia prunastri, Lobaria pulmonaria, Peltigera membranacea, Ramalina fraxinea, Bryoria fuscescens, Pseudevernia furfuracea, Ramalina calicaris, Cladonia portentosa, Hypogymnia physodes, Parmelia saxatilis, Platismatia glauca, Ramalina farinacea, Usnea subfloridana]
Source tissue: thallus [Lobaria pulmonaria, Peltigera membranacea, Ramalina fraxinea, Bryoria fuscescens, Pseudevernia furfuracea, Ramalina calicaris, Cladonia portentosa, Hypogymnia physodes, Parmelia saxatilis, Platismatia glauca, Ramalina farinacea, Usnea subfloridana]; thallus (foliose thalli of fruticose lichens) [Evernia prunastri]
pH optimum: 2.5 [Evernia prunastri, Bryoria fuscescens, Pseudevernia furfuracea, Cladonia portentosa]; 3 [Platismatia glauca]; 3.2 [Ramalina fraxinea, Ramalina calicaris, Hypogymnia physodes, Usnea subfloridana]; 3.4 [Parmelia saxatilis]; 4.3 [Peltigera membranacea]; 4.8 [Lobaria pulmonaria, Ramalina farinacea]
pH range: 2.5-5 (highest activity at pH 2.5, inactive at above pH 5.0) [Evernia prunastri]
Temperature optimum: 30 °C (highest activity at 30°C in a range of 5-30°C) [Evernia prunastri]
Temperature range: 5-30 °C (highest activity at 30°C in a range of 5-30°C, lowest at 5°C) [Evernia prunastri]
Names used: NLP_0515 [Lobaria pulmonaria]

Holme, I.; Dionisio, G.; Madsen, C.; Brinch-Pedersen, H. Barley HvPAPhy_a as transgene provides high and stable phytase activities in mature barley straw and in grains (2017), Plant Biotechnol. J., 15, 415-422 .
Organisms: Hordeum vulgare
Protein: PAPhy (C4PKL2)
Natural substrates and products: myo-inositol hexakisphosphate + H2O -> 1D-myo-inositol pentakisphosphate + phosphate (phosphate cleavage position is not determined, cf. EC 3.1.3.8 and 3.1.3.26)
Substrates and products: the enzyme also shows phosphate-monoester phosphohydrolase activity, EC 3.1.3.2
Inhibitors (-): phytase enzymes in general possess a native resistance towards proteolytic degradation
Source tissue: awn; chaff; leaf (green flag leaves of T2-plants); rachis; seed (grain, the enzyme is expressed during barley seed development); stem; whole plant (barley plants constitutively express HvPAPhy_a, high preformed phytase levels in the mature dry vegetative material of the 35S:PAPhy_a-plant. Expression analysis in different plant tissues, overview. Positive correlation between phytase activity and plants being heterozygous or homozygous for the HvPAPhy_a cisgene (the genomic clone of HvPAPhy_a including the native promoter and terminator of the gene))
Post-translational modification: phytase enzymes in general possess a native resistance towards proteolytic degradation
Variants: the HvPAPhy_a-transformed barley plants with high phytase activities possess triple potential utilities for the improvement of phosphate bioavailability. First of all, the utilization of the mature grains as feed to increase the release of bio-available phosphate and minerals bound to the phytate of the grains, secondly, the utilization of the powdered straw either directly or phytase extracted hereof as a supplement to high phytate feed or food, and finally, the use of the stubble to be ploughed into the soil for mobilizing phytatebound phosphate for plant growth
pH optimum: 5.5
Temperature optimum: 55 °C
Cloning: gene PAPhy, recombinant expression in transgenic Hordeum vulgare plants using transfection via Agrobacterium tumefaciens strain AGL0, T1-plants are transformed with 35S:PAPhy_a showing mature grain phytase activity, in green leaves and mature dry straw, phytase activities are increased significantly by 110fold (52000 FTU/kg) and 57fold (51000 FTU/kg), respectively
Names used: HvPAPhy_a; cf. EC 3.1.3.2 and 3.1.3.26; PAPhy; phytase; purple acid phosphatase

Pal Roy, M.; Mazumdar, D.; Dutta, S.; Saha, S.P.; Ghosh, S. Cloning and expression of phytase appA gene from Shigella sp. CD2 in Pichia pastoris and comparison of properties with recombinant enzyme expressed in E. coli (2016), PLoS ONE, 11, e0145745 .
Organisms: Shigella sp. CD2
Protein: F6IQ86 (isolated from wheat rhizosphere)
Natural substrates and products: myo-inositol hexakisphosphate + H2O -> 1D-myo-inositol pentakisphosphate + phosphate (phosphate cleavage position is not determined, cf. EC 3.1.3.8, 3.1.3.26, and 3.1.3.72)
Substrates and products: the enzyme shows no or poor activity with ATP, ADP, 4-nitrophenyl phosphate, diphosphate, glucose 6-phosphate, and fructose 6-phosphate
Metals and ions: Ca2+ (activates); Mg2+ (activates); Mn2+ (activates)
Inhibitors (-): Cu2+; EDTA; Fe2+; the recombinant enzyme shows resistance to trypsin; Zn2+
KM: 0.18 mM for myo-inositol hexakisphosphate (pH 5.5, 37°C, recombinant nonglycosylated enzyme expressed from Escherichia coli); 0.22 mM for myo-inositol hexakisphosphate (pH 5.5, 37°C, recombinant glycosylated enzyme expressed from Pichia pastoris)
kcat: 720 s-1 for myo-inositol hexakisphosphate (pH 5.5, 37°C, recombinant glycosylated enzyme expressed from Pichia pastoris); 2230 s-1 for myo-inositol hexakisphosphate (pH 5.5, 37°C, recombinant nonglycosylated enzyme expressed from Escherichia coli)
kcat/KM: 3272.7 mM-1 s-1 for myo-inositol hexakisphosphate (pH 5.5, 37°C, recombinant glycosylated enzyme expressed from Pichia pastoris); 12389 mM-1 s-1 for myo-inositol hexakisphosphate (pH 5.5, 37°C, recombinant nonglycosylated enzyme expressed from Escherichia coli)
Specific activity: 967 µmol/min/mg (purified recombinant glycosylated enzyme expressed from Pichia pastoris, pH 5.5, 37°C); 2982 µmol/min/mg (purified recombinant nonglycosylated enzyme expressed from Escherichia coli, pH 5.5, 37°C)
Localisation: extracellular
Post-translational modification: glycoprotein (enzyme AppAS contains three potential sites of N-glycosylation, recombinant nontagged enzyme from Pichia pastoris strain GS115(his4) is glycosylated, deglycosylation of rAppAP is carried out using Endo H deglycosylase)
Subunits: x * 59000-65000, recombinant glycosylated enzyme from Pichia pastoris, SDS-PAGE, x * 45000, recombinant deglycosylated enzyme from Pichia pastoris, SDS-PAGE; AppAS contains three potential sites of N-glycosylation, a putative signal peptide of 22 amino acids at N-terminal end and 8 cysteine residues among which 99-130, 200-210, 404-413 are the most possible disulfide bond pairs. The calculated molecular mass of the protein with and without the signal sequence are about 47 and 45 kDa, respectively
pH optimum: 5.5 (recombinant enzyme)
pH range: 2.5-8.5 (activity range, profile overview, over 50% of activity at pH 3.5-6.5)
Temperature optimum: 60 °C (recombinant enzyme)
Temperature range: 10-80 °C (and below, activity profile overview, recombinant enzymes)
Cloning: gene appA or phyS, cloning from library, DNA and amino acid sequence determination and analysis, sequence comparisons and phylogenetic analysis, recombinant expression of extracellular His-tagged enzyme in Escherichia coli strain BL21(DE3) as nonglycosylated protein and of extracellular nontagged enzyme in Pichia pastoris strain GS115(his4) under control of the AOX1 promoter as glycosylated protein
Purification: recombinant nonglycosylated His-tagged enzyme from Escherichia coli strain BL21(DE3) by nickel affinity chromatography, recombinant glycosylated nontagged enzyme from Pichia pastoris strain GS115(his4) by cation exchange chromatography
Names used: AppA; AppAS; cf. EC 3.1.3.26 and 3.1.3.72; phyS; phytase

Lee, S.; Cho, J.; Bok, J.; Kang, S.; Choi, Y.; Lee, P. Characterization, gene cloning, and sequencing of a fungal phytase, PhyA, from Penicillium oxalicum PJ3 (2015), Prep. Biochem. Biotechnol., 45, 336-347 .
Organisms: Penicillium oxalicum, Penicillium oxalicum PJ3
Protein: phyA (Q6YNE9) [Penicillium oxalicum, Penicillium oxalicum PJ3]
Natural substrates and products: myo-inositol hexakisphosphate + H2O -> 1D-myo-inositol pentakisphosphate + phosphate (phosphate cleavage position is not determined, cf. EC 3.1.3.8 and 3.1.3.26) [Penicillium oxalicum, Penicillium oxalicum PJ3]
Substrates and products: among the many phosphate conjugate substrates PhyA shows fairly high specificity for phytate [Penicillium oxalicum, Penicillium oxalicum PJ3]; myo-inositol hexakisphosphate + H2O -> 1D-myo-inositol pentakisphosphate + phosphate (phosphate cleavage position is not determined, cf. EC 3.1.3.8 and 3.1.3.26, substrate is sodium phytate) [Penicillium oxalicum]
Activators (+): EDTA (slight activation) [Penicillium oxalicum]
Inhibitors (-): Ca2+ (strong inhibition at 5 mM) [Penicillium oxalicum]; Cu2+ (strong inhibition at 5 mM) [Penicillium oxalicum]; PMSF (strong inhibition at 5 mM) [Penicillium oxalicum]; Zn2+ (strong inhibition at 5 mM) [Penicillium oxalicum]
KM: Line-Weaver Burk plot [Penicillium oxalicum]; 0.545 mM for myo-inositol hexakisphosphate (pH 4.5, 55°C) [Penicillium oxalicum]
Function: evolution (the enzyme belongs to the histidine acid phosphatase family, it contains the active-site motif RHGXRXP) [Penicillium oxalicum]; the enzyme has an active-site motif RHGXRXP and a remote C-teminal His-Asp (HD motif) which takes part in the catalysis [Penicillium oxalicum]; physiological function (phytase hydrolyzes phytic acid (myo-inositol-hexakisphosphate), which is the major storage form of phosphorus in cereals, legumes, and oilseed crops) [Penicillium oxalicum]
Localisation: extracellular [Penicillium oxalicum]
Post-translational modification: glycoprotein (glycosylation of six potential N-glycosylation sites) [Penicillium oxalicum]
Subunits: x * 65000, SDS-PAGE, x * 50481, sequence calculation [Penicillium oxalicum]
pH optimum: 4.5 [Penicillium oxalicum]
pH range: 3.2-5.4 (over 70% of the maximum activity within this pH range) [Penicillium oxalicum]
Temperature optimum: 55 °C [Penicillium oxalicum]
Cloning: gene phyA, DNA and amino acid sequence determination and analysis [Penicillium oxalicum]
Purification: native enzyme PhyA 427fold from strain PJ3 by ammonium sulfate fractionation, dialysis, gel filtration, and cation exchange chromatography, and again dialysis, to homogeneity [Penicillium oxalicum]
Names used: cf. EC 3.1.3.26 [Penicillium oxalicum]; myo-inositol-hexakisphosphate phosphohydrolase [Penicillium oxalicum]; PhyA [Penicillium oxalicum]; phytase [Penicillium oxalicum]; PJ3 phytase [Penicillium oxalicum]

Jain, J.; Kumar, A.; Singh, D.; Singh, B. Purification and kinetics of a protease-resistant, neutral, and thermostable phytase from Bacillus subtilis subsp. subtilis JJBS250 ameliorating food nutrition (2018), Prep. Biochem. Biotechnol., 48, 718-724 .
Organisms: Bacillus subtilis subsp. subtilis, Bacillus subtilis subsp. subtilis JJBS250
Protein: phyC (O31097) (isolated from soil samples) [Bacillus subtilis subsp. subtilis, Bacillus subtilis subsp. subtilis JJBS250]
Natural substrates and products: myo-inositol hexakisphosphate + H2O -> 1D-myo-inositol 1,2,4,5,6-pentakisphosphate + phosphate [Bacillus subtilis subsp. subtilis, Bacillus subtilis subsp. subtilis JJBS250]
Substrates and products: the purified enzyme shows specificity to different salts of phytic acid, it also shows phosphomonoesterase activity with ADP and ATP (high activity), while not with 4-nitrophenyl phosphate and glucose 6-phosphate [Bacillus subtilis subsp. subtilis, Bacillus subtilis subsp. subtilis JJBS250]; myo-inositol hexakisphosphate + H2O -> 1D-myo-inositol 1,2,4,5,6-pentakisphosphate + phosphate (phytic acid, sodium phytate is preferred compared to calcium phytate and potassium phytate) [Bacillus subtilis subsp. subtilis, Bacillus subtilis subsp. subtilis JJBS250]
Metals and ions: Ca2+ (stimulates 38% at 5 mM) [Bacillus subtilis subsp. subtilis]; Co2+ (stimulates 70% at 5 mM) [Bacillus subtilis subsp. subtilis]; K+ (stimulates 32% at 5 mM) [Bacillus subtilis subsp. subtilis]
Activators (+): Triton X-100 (activates about 2fold at 1%) [Bacillus subtilis subsp. subtilis]; Tween 20 (activates about 2fold at 1%) [Bacillus subtilis subsp. subtilis]; Tween 80 (activates about 2fold at 1%) [Bacillus subtilis subsp. subtilis]
Inhibitors (-): Al3+ (complete inhibition at 5 mM) [Bacillus subtilis subsp. subtilis]; Fe2+ (complete inhibition at 5 mM) [Bacillus subtilis subsp. subtilis]; Mg2+ (complete inhibition at 5 mM) [Bacillus subtilis subsp. subtilis]; the purified enzyme is resistant to proteases trypsin and pepsin [Bacillus subtilis subsp. subtilis]; SDS (30% inhibition at 1%) [Bacillus subtilis subsp. subtilis]
KM: 0.293 mM for myo-inositol hexakisphosphate (pH 7.0, 50°C, sodium phytate) [Bacillus subtilis subsp. subtilis]
Specific activity: 8.61 µmol/min/mg (purified native enzyme, pH 7.0, 50°C) [Bacillus subtilis subsp. subtilis]
Subunits: x * 46000, SDS-PAGE [Bacillus subtilis subsp. subtilis]
pH optimum: 7 [Bacillus subtilis subsp. subtilis]
Temperature optimum: 70 °C [Bacillus subtilis subsp. subtilis]
Thermal stability: 70 °C (purified native enzyme, 10 min, about 75% activity is maintained) [Bacillus subtilis subsp. subtilis]; 80 °C (purified native enzyme, 10 min, about 20% activity is maintained) [Bacillus subtilis subsp. subtilis]
Purification: native enzyme 35.87fold by ammonium sulfate fractionation, dialysis, anion exchange chromatography, lyophilization, and gel filtration [Bacillus subtilis subsp. subtilis]
Names used: PhyC [Bacillus subtilis subsp. subtilis]

Nassiri, M.; Ariannejad, H. Comparative analysis of peripheral alkaline phytase protein structures expressed in E. coli (2015), Rep. Biochem. Mol. Biol., 4, 10-18 .
Organisms: Bacillus subtilis, Bacillus subtilis DR8886
Protein: phyC (O31097) (isolated from Dig Rostam hot mineral spring in Iran) [Bacillus subtilis, Bacillus subtilis DR8886]
Natural substrates and products: myo-inositol hexakisphosphate + H2O -> 1D-myo-inositol 1,2,4,5,6-pentakisphosphate + phosphate [Bacillus subtilis, Bacillus subtilis DR8886]
Substrates and products: enzyme activity assay using color reagent containing 1.5% w/v ammonium molybdate, 5.5% v/v sulfuric acid solution, and 2.7% w/v ferrous sulfate [Bacillus subtilis, Bacillus subtilis DR8886]; myo-inositol hexakisphosphate + H2O -> 1D-myo-inositol 1,2,4,5,6-pentakisphosphate + phosphate (phytate) [Bacillus subtilis, Bacillus subtilis DR8886]
Function: the deduced amino acid sequence of phyC harbors a putative -35 and -10 sequences, a ribosomal binding site, and a transcription terminator [Bacillus subtilis]
Localisation: the enzyme contains a signal peptide [Bacillus subtilis]
Post-translational modification: proteolytic modification (the mature peptide sequence lacked RHGXRXP, a conserved motif at the catalytic site of acidic phytases. The enzyme contains a signal peptide) [Bacillus subtilis]
Subunits: x * 60000, recombinant thioredoxin-tagged enzyme, SDS-PAGE, x * 42000, recombinant nontagged enzyme, SDS-PAGE [Bacillus subtilis]
pH optimum: 5 (assay at) [Bacillus subtilis]
Temperature optimum: 39 °C (assay at) [Bacillus subtilis]
Cloning: gene phyC, DNA and amino acid determination and analysis, functional recombinant expression of thioredoxin-His-tagged enzyme from vector pET32a-PhyC and His-tagged enzyme from vector pET21a-PhyC in Escherichia coli cytoplasm. The concentration of the alkaline phytase expressed by pET32a is approximately 59% greater than that expressed by pET21, but its phytase activity is approximately 77% lower [Bacillus subtilis]
Purification: recombinant thioredoxin-His-tagged enzyme and His-tagged enzyme from Escherichia coli by nickel affinity chromatography [Bacillus subtilis]
Names used: PhyC [Bacillus subtilis]

Niu, C.; Yang, P.; Luo, H.; Huang, H.; Wang, Y.; Yao, B. Engineering the residual side chains of HAP phytases to improve their pepsin resistance and catalytic efficiency (2017), Sci. Rep., 7, 42133 .
Organisms: Yersinia enterocolitica, Yersinia kristensenii
Protein: appA (D9D7K9) [Yersinia enterocolitica]; B6RGT1 [Yersinia kristensenii]
Natural substrates and products: myo-inositol hexakisphosphate + H2O -> 1D-myo-inositol 1,2,4,5,6-pentakisphosphate + phosphate [Yersinia enterocolitica]; myo-inositol hexakisphosphate + H2O -> 1D-myo-inositol pentakisphosphate + phosphate (phosphate cleavage position is not determined, cf. EC 3.1.3.8 and 3.1.3.26) [Yersinia kristensenii]
Substrates and products: the ferrous sulfate-molybdenum blue method is used for enzyme activity detection [Yersinia enterocolitica, Yersinia kristensenii]
Inhibitors (-): when treated with trypsin in 0.25 M Tris-HCl (pH 7.0) for 2 h, the enzyme mutant E230R of YeAPPA retains less activity than the wild-type at ratios ranging from 1/1000 to 1/1 and 1/200 to 1/1, but the activity in the other mutants is similar to the wild-type at the various ratios. Residues at positions 99, 162, and 230 in Yersinia phytases play a major role in pepsin resistance, especially position 230 [Yersinia enterocolitica]; when treated with trypsin in 0.25 M Tris-HCl (pH 7.0) for 2 h, the enzyme mutants E230K and E230R of YkAPPA retain less activity than the wild-type at ratios ranging from 1/1000 to 1/1 and 1/200 to 1/1, but the activity in the other mutants is similar to the wild-type at the various ratios. Residues at positions 99, 162, and 230 in Yersinia phytases play a major role in pepsin resistance, especially position 230 [Yersinia kristensenii]
Function: catalytic center structures of wild-type YkAPPA and its mutants E230G and L162G, catalytic sites are catalytic sites R44, R48, D115, R119, H333, and D334, overview [Yersinia kristensenii]
Variants: E153R (site-directed mutagenesis, the mutant shows reduced catalytic activity but increased thermal stability compared to the wild-type enzyme) [Yersinia kristensenii]; E230A (site-directed mutagenesis, the mutant shows reduced catalytic activity but increased thermal stability compared to the wild-type enzyme) [Yersinia kristensenii]; E230D (site-directed mutagenesis, the mutant shows reduced catalytic activity but increased thermal stability compared to the wild-type enzyme) [Yersinia kristensenii]; E230G (site-directed mutagenesis, the mutant shows highly reduced catalytic activity but increased thermal stability compared to the wild-type enzyme) [Yersinia enterocolitica]; E230G (site-directed mutagenesis, the mutant shows reduced catalytic activity but increased thermal stability compared to the wild-type enzyme) [Yersinia kristensenii]; E230K (site-directed mutagenesis, the mutant shows reduced catalytic activity and thermal stability compared to the wild-type enzyme) [Yersinia kristensenii]; E230P (site-directed mutagenesis, the mutant shows highly reduced catalytic activity but increased thermal stability compared to the wild-type enzyme) [Yersinia enterocolitica]; E230P (site-directed mutagenesis, the mutant shows reduced catalytic activity but increased thermal stability compared to the wild-type enzyme) [Yersinia kristensenii]; E230R (site-directed mutagenesis, the mutant shows highly reduced catalytic activity but increased thermal stability compared to the wild-type enzyme) [Yersinia enterocolitica]; E230S (site-directed mutagenesis, the mutant shows reduced catalytic activity but increased thermal stability compared to the wild-type enzyme) [Yersinia kristensenii]; E230T (site-directed mutagenesis, the mutant shows reduced catalytic activity but increased thermal stability compared to the wild-type enzyme) [Yersinia kristensenii]; L162A (site-directed mutagenesis, the mutant shows highly reduced catalytic activity but increased thermal stability compared to the wild-type enzyme) [Yersinia enterocolitica]; L162A (site-directed mutagenesis, the mutant shows reduced catalytic activity but increased thermal stability compared to the wild-type enzyme) [Yersinia kristensenii]; L162G (site-directed mutagenesis, the mutant shows highly reduced catalytic activity but increased thermal stability compared to the wild-type enzyme) [Yersinia enterocolitica]; L162G (site-directed mutagenesis, the mutant shows reduced catalytic activity but increased thermal stability compared to the wild-type enzyme) [Yersinia kristensenii]; L162V (site-directed mutagenesis, the mutant shows highly reduced catalytic activity but increased thermal stability compared to the wild-type enzyme) [Yersinia enterocolitica]; L162V (site-directed mutagenesis, the mutant shows reduced catalytic activity but increased thermal stability compared to the wild-type enzyme) [Yersinia kristensenii]; L99A (site-directed mutagenesis, the mutant shows highly reduced catalytic activity but increased thermal stability compared to the wild-type enzyme) [Yersinia enterocolitica]; L99A (site-directed mutagenesis, the mutant shows reduced catalytic activity but increased thermal stability compared to the wild-type enzyme) [Yersinia kristensenii]; L99A/L162G (site-directed mutagenesis, the mutant shows highly reduced catalytic activity but increased thermal stability compared to the wild-type enzyme) [Yersinia enterocolitica]; L99A/L162G (site-directed mutagenesis, the mutant shows reduced catalytic activity but increased thermal stability compared to the wild-type enzyme) [Yersinia kristensenii]; L99A/L162G/L230G (site-directed mutagenesis, the mutant shows highly reduced catalytic activity but increased thermal stability compared to the wild-type enzyme) [Yersinia enterocolitica]; L99A/L162G/L230G (site-directed mutagenesis, the mutant shows reduced catalytic activity but increased thermal stability compared to the wild-type enzyme) [Yersinia kristensenii]; engineering the residual side chains of HAP phytases to improve their pepsin resistance and catalytic efficiency. Proteolytic resistance of wild-type and mutant phytases, overview [Yersinia enterocolitica, Yersinia kristensenii]
pH optimum: 4.5 (assay at) [Yersinia enterocolitica, Yersinia kristensenii]
Temperature optimum: 37 °C (assay at) [Yersinia enterocolitica, Yersinia kristensenii]
Cloning: gene appA, recombinant expression of His-tagged wild-type and mutant enzymes in Escherichia coli strain BL21(DE3) [Yersinia enterocolitica, Yersinia kristensenii]
Purification: recombinant His-tagged wild-type and mutant enzymes from Escherichia coli strain BL21(DE3) by nickel affinity and anion exchange chromatography [Yersinia enterocolitica, Yersinia kristensenii]
Names used: AppA [Yersinia enterocolitica, Yersinia kristensenii]; HAP phytase [Yersinia enterocolitica, Yersinia kristensenii]; cf. EC 3.1.3.26 [Yersinia kristensenii]; YeAPPA [Yersinia enterocolitica]; YkAPPA [Yersinia kristensenii]

Zhou, S.; Liu, Z.; Xie, W.; Yu, Y.; Ning, C.; Yuan, M.; Mou, H. Improving catalytic efficiency and maximum activity at low pH of Aspergillus neoniger phytase using rational design (2019), Int. J. Biol. Macromol., 131, 1117-1124.
Organisms: Aspergillus neoniger
Substrates and products: phytate + H2O -> 1D-myo-inositol-1,2,3,4,5-pentakisphosphate + phosphate
Metals and ions: Mg2+ (5 mM, 100.97% of initial activity); Mn2+ (5 mM, 100.53% of initial activity)
Inhibitors (-): 2,3-Butanedione (5 mM, 45.56% of initial activity); Al3+ (5 mM, 78.60% of initial activity); Ba2+ (5 mM, 94.32% of initial activity); Ca2+ (5 mM, 93.32% of initial activity); Co2+ (5 mM, 91.19% of initial activity); Cu2+ (5 mM, 93.30% of initial activity); dithiothreitol (5 mM, 93.89% of initial activity); EDTA (5 mM, 97.53% of initial activity); Fe2+ (5 mM, 84.69% of initial activity); Fe3+ (5 mM, 81.90% of initial activity); myo-inositol hexasulphate (5 mM, 57.52% of initial activity); Na+ (5 mM, 96.81% of initial activity); PMSF (5 mM, 1.21% of initial activity); SDS (0.5%, 96.92% of initial activity); Tween-20 (0.5%, 111.00% of initial activity); Tween-40 (0.5%, 116.54% of initial activity); Tween-80 (0.5%, 123.68% of initial activity); Zn2+ (5 mM, 47.11% of initial activity)
KM: 0.201 mM for phytate (mutant E79K/E80K, pH 5.5, 37°C); 0.204 mM for phytate (mutant Y65G, pH 5.5, 37°C); 0.219 mM for phytate (mutant E80K, pH 5.5, 37°C); 0.237 mM for phytate (mutant E79K, pH 5.5, 37°C); 0.256 mM for phytate (mutant D68K, pH 5.5, 37°C); 0.296 mM for phytate (wild-type, pH 5.5, 37°C); 0.3 mM for phytate (mutant Y65H, pH 5.5, 37°C)
kcat: 348.23 s-1 for phytate (mutant Y65G, pH 5.5, 37°C); 634.94 s-1 for phytate (wild-type, pH 5.5, 37°C); 661.7 s-1 for phytate (mutant D68K, pH 5.5, 37°C); 666.67 s-1 for phytate (mutant Y65H, pH 5.5, 37°C); 711.12 s-1 for phytate (mutant E79K, pH 5.5, 37°C); 761.77 s-1 for phytate (mutant E80K, pH 5.5, 37°C); 801.96 s-1 for phytate (mutant E79K/E80K, pH 5.5, 37°C)
Variants: D68K (mutant shows higher catalytic efficiency than the parent enzyme by approximately 15%, optimum pH shifts from 5.0 to 5.5); E79K (mutant shows higher catalytic efficiency than the parent enzyme by approximately 49%); E79K/E80K (mutant shows higher catalytic efficiency than the parent enzyme by approximately 86%); E80K (mutant shows higher catalytic efficiency than the parent enzyme by approximately 67%); Y65G (considerable loss in thermostability, the residual activity is approximately 40% of its initial enzymatic activity following incubation at 70°C for 10 min); Y65H (optimum pH shifts from 5.0 to 3.0)
Subunits: x * 75000, SDS-PAGE, recombinant protein
pH optimum: 3 (and 5.0, wild-type. Relative activity at pH 3.0 is 60% of that at pH 5.0); 5 (and 3.0, wild-type)
Temperature optimum: 45 °C
pH stability: 2-9 (stable for 1h)
Thermal stability: 70 °C (10 min, about 90% residual activity, wild-type and mutants E79K, E80K, E79K/E80K, Y65H and D68K); 80 °C (10 min, about 75% residual activity, wild-type and mutants E79K, E80K, E79K/E80K, Y65H and D68K)
Organic solvents: Acetone (10% v/v, 93.20% of initial activity); benzyl alcohol (10% v/v, 80.45% of initial activity); Butanol (10% v/v, 114.73% of initial activity); Ethanol (10% v/v, 83.86% of initial activity); hexane (101.48% of initial activity); isoamyl alcohol (10% v/v, 104.86% of initial activity); toluene (10% v/v, 86.21% of initial activity)
Cloning: expression in Pichia pastoris
kcat/KM Value [1/(mM*s)]: 1710 (mutant Y65G, pH 5.5, 37°C); 2140 (wild-type, pH 5.5, 37°C); 2220 (mutant Y65H, pH 5.5, 37°C); 2460 (mutant D68K, pH 5.5, 37°C); 3000 (mutant E79K, pH 5.5, 37°C); 3480 (mutant E80K, pH 5.5, 37°C); 3990 (mutant E79K/E80K, pH 5.5, 37°C)

Sandez Penidez, S.H.; Velasco Manini, M.A.; Gerez, C.L.; Rollan, G.C. Partial characterization and purification of phytase from Lactobacillus plantarum CRL1964 isolated from pseudocereals (2020), J. Basic Microbiol., 60, 787-798.
Organisms: Lactiplantibacillus plantarum, Lactiplantibacillus plantarum CRL1964
Substrates and products: 4-nitrophenyl phosphate + H2O -> 4-nitrophenol + phosphate [Lactiplantibacillus plantarum, Lactiplantibacillus plantarum CRL1964]; adenosine 5'-diphosphate + H2O -> ? + phosphate [Lactiplantibacillus plantarum, Lactiplantibacillus plantarum CRL1964]; D-glucose 1-phosphate + H2O -> glucose + phosphate [Lactiplantibacillus plantarum, Lactiplantibacillus plantarum CRL1964]; phytate + H2O -> 1D-myo-inositol 1,2,3,4,5-pentakisphoshpate + phosphate [Lactiplantibacillus plantarum, Lactiplantibacillus plantarum CRL1964]
Activators (+): acetate (10 mM, about 165% of initial activity) [Lactiplantibacillus plantarum]
Inhibitors (-): Cd2+ (10 mM, about 60% of initial activity) [Lactiplantibacillus plantarum]; Cu2+ (10 mM, about 80% of initial activity) [Lactiplantibacillus plantarum]; DTT (10 mM, about 25% of initial activity) [Lactiplantibacillus plantarum]; Fe2+ (10 mM, about 65% of initial activity) [Lactiplantibacillus plantarum]; fluoride (10 mM, about 50% of initial activity) [Lactiplantibacillus plantarum]; H2O2 (10 mM, about 60% of initial activity) [Lactiplantibacillus plantarum]; Ni2+ (10 mM, about 80% of initial activity) [Lactiplantibacillus plantarum]; PMSF (10 mM, about 50% of initial activity) [Lactiplantibacillus plantarum]; SDS (10 mM, about 60% of initial activity) [Lactiplantibacillus plantarum]; sodium pyrophosphate (10 mM, about 20% of initial activity) [Lactiplantibacillus plantarum]; Urea (10 mM, about 70% of initial activity) [Lactiplantibacillus plantarum]
Expression: up-regulated (presence of phytate induces phytase production, which is at its maximum at the end of the exponential phase) [Lactiplantibacillus plantarum]
Subunits: x * 55000, SDS-PAGE [Lactiplantibacillus plantarum]
pH optimum: 4.5 [Lactiplantibacillus plantarum]
pH range: 2-5.5 [Lactiplantibacillus plantarum]
Temperature optimum: 55 °C [Lactiplantibacillus plantarum]
pH stability: 3-6 [Lactiplantibacillus plantarum]
Thermal stability: 45-80 °C [Lactiplantibacillus plantarum]
Purification: partially purified using ammonium sulfate precipitation [Lactiplantibacillus plantarum]